2-Chloro-5-methyl-cis-dienelactone (cpd19570) in ModelSEED biochemistry

formula C7H4ClO4, charge -1, mass 188.0; SMILES C/C(C(=O)[O-])=C1/C=C(Cl)C(=O)O1; InChIKey KPWMDCDICLSMLX-HWKANZROSA-M

Synonyms: 2-chloro-5-methyl-dienelactone

KEGG C18304; MetaCyc CPD-10847

Formed in:
- H+ + 2-Chloro-5-methylmaleylacetate => H2O + 2-Chloro-5-methyl-cis-dienelactone (rxn16084, EC 3.1.1.45)
- 2-(2,4-dichloro-5-oxofuran-2-yl)propanoate <=> H+ + Cl- + 2-Chloro-5-methyl-cis-dienelactone (rxn47375)
Consumed in:
- Cl- + 2-Chloro-5-methyl-cis-dienelactone => 3,5-Dichloro-2-methylmuconate (rxn16083, EC 5.5.1.7)